Pathway figure: Role of mTORC1-S6K1 signaling pathway in regulation of hematopoietic stem cell and acute myeloid leukemia
Paper: Role of mTORC1-S6K1 signaling pathway in regulation of hematopoietic stem cell and acute myeloid leukemia. Joydeep Ghosh, et al. Exp Hematol. ;50:13-21. PMC5569945, F2
Text mining of the figure suggests these Homo sapiens genes: IRS1, PDK1, PTEN, TSC2, TBC1D7, TSC1, RHEB, CASTOR1, ARF1, RPS6, PDCD4, EIF4B, EEF2K
Text mining of the figure suggests these Mus musculus genes: Irs1, Pdk1, Pten, Tsc2, Tbc1d7, Tsc1, Rheb, Castor1, Arf1, Rps6, Pdcd4, Eif4b, Eef2k

Caption: Growth factors such as insulin activate mTORC1 through the PI3K-Akt pathway. Following activation by insulin, insulin receptors stimulate and activate IRS-bound PI3K. Activated PI3K converts PIP2 to PIP3 and subsequently binding of PIP3 recruits Akt to the plasma membrane. The binding of Akt to PIP3 allows PDK1 to bind with Akt and phosphorylate it at Thr-308. Activated Akt phosphorylates TSC2 at multiple sites and inhibits its GAP activity on Rheb. Following inhibition of TSC2, Rheb is converted into an active GTP-bound state and activates mTORC1. mTORC1 could also be activated by Akt-mediated phosphorylation of PRAS40, a component of mTORC1. In presence of amino acids, mTORC1 translocates to the lysosomal surface and activated by Rheb. Rag GTPases, which form heterodimeric complexes comprised of RagA or RagB bound to RagC or RagD, are critical for recruitment of mTORC1 to lysosomal surface. GATOR1 acts as a GAP for RagA/B and inhibits the translocation of mTORC1 to lysosome. GATOR2 acts as an upstream inhibitor of GATOR1 and subsequently facilitates mTORC1 activation through Rag heterodimers. CASTOR1 homodimer and Sestrin2 are negative regulators of GATOR2. Sestrin2 binds to GATOR2 and inhibits mTORC1 activation. Following binding of leucine to Sestrin2, GATOR2 dissociates from Sestrin2. Similarly, CASTOR1 homodimers bind to GATOR2 thus exerting an inhibitory effect. Arginine binds to CASTOR1 homodimers and dissociates it from GATOR. Following its dissociation from inhibitory regulators, GATOR2 inhibits GATOR1 activity and facilitates mTORC1 activation. Glutamine regulates mTORC1 translocation through Arf1 GTPases, a process which is independent of the Rag GTPases. In response to low cellular energy level, AMPK inhibits mTORC1 pathway to limit energy consumption as well as to facilitate recovery of cellular energy materials. AMPK phosphorylates TSC2 at Ser-1387 and activates its GAP activity, which subsequently converts Rheb into an inactive GDP-bound state. AMPK also phosphorylates Raptor at Ser-722 and Ser-792, which results in binding of 14-3-3 protein to Raptor and subsequent inactivation of mTORC1. Conversely, a high cellular ATP level inhibits activation of AMPK by AMP, which results in withdrawal of AMPK-mediated inhibitory signals on mTORC1 activation. Activated mTORC1 regulates the activity of 4E-BP1 and S6K1 by phosphorylating them. Following its activation, S6K1 phosphorylates multiple substrates including RPS6, eEF2K, SKAR, eIF4B and PDCD4. Insulin receptor substrate 1, IRS1; phosphoinositide 3-kinase, PI3K; phosphatidylinositol (,)-bisphosphate, PIP2; phosphatidylinositol (,,)-trisphosphate, PIP3; phosphatase and tensin homologue, PTEN; 3-phosphoinositide-dependent protein kinase 1, PDK1; tuberous sclerosis complex, TSC; TBC1 domain family member 7, TBC1D7; Ras homologue enriched in brain, Rheb; p70 ribosomal protein kinase 1, S6K1; eukaryotic translation initiation factor 4E (eIF4E)-binding protein 1, 4E-BP1; ribosomal protein S6, RPS6; eukaryotic translation elongation factor 2 kinase, eEF2K; S6K1 Aly ⁄ REF-like substrate SKAR; eukaryotic translation initiation factor 4B, eIF4B; programmed cell death 4, PDCD4; adenosine monophosphate, AMP; adenosine triphosphate, ATP; AMP-activated protein kinase, AMPK; GAP activity towards Rags, GATOR; CASTOR; Leucine, Leu; Arginine, Arg; Glutamine, Gln; ADP-ribosylation factor 1, Arf1. Adapted and modified from Shimobayashi et al (Ref. ).
